GNAI2 (guanine nucleotide binding protein (G protein), alpha inhibiting activity polypeptide 2)
Signalling relations curated in SPIKE. Organism: Homo sapiens.

Member of: G-alpha (I) (family); GNA(i) (family)
Upstream: MIR30D inhibits (-) GNAI2. Luciferase activity assay [Yao 2010, PMID 20054866]
Upstream: MTNR1A activates (+) GNAI2 by physical interaction [Brydon 1999, PMID 10598579]
Upstream: NFE2L2 regulates (effect not stated) GNAI2 by transcription regulation [Arinze 2005, PMID 15640523]
Interacts with: PLSCR1 (IP) [PMID 16189514, 16713569]; ACTB (Y2H) [PMID 17145710]; RGS14 (IP) [PMID 16189514]; C5AR1 (IP) [PMID 16189514]; EDNRA (IP) [PMID 16189514]; FPR1 (IP) [PMID 16189514]; NUCB1 (IP) [PMID 16189514]; RASD1 (IP) [PMID 16189514]; MTNR1A (Y2H) [PMID 17145710]; MTNR1B (Y2H) [PMID 17145710]; CHRM1 (IP) [PMID 16189514]; F2R (IP) [PMID 16189514]; TUBA4A (Y2H) [PMID 16169070, 17145710]; NGB (IP) [PMID 16189514]; MAP3K3 (Y2H) [PMID 14743216, 17145710]; ADORA1 (IP) [PMID 16713569]; CXCR5 [PMID 15251452]; RGS19 (Y2H) [PMID 8524874, 17145710]; CXCR1 (IP) [PMID 16189514]; MDFI (IP) [PMID 16189514, 16713569]; HSP90AB1 (Y2H) [PMID 16263121, 17145710]; EYA2 (IP) [PMID 16189514]; RGS4 (IP) [PMID 16189514]; CFTR (Y2H) [PMID 17145710]